Organism: Rhizobium sp. NGR234
Source: RegPrecise 3
Regulator type: Transcription factor
Size: 1 genes in 1 operons
Method: comparative genomics reconstruction; positions are relative to the first gene's start codon

Regulated operons:
Operon COG697
  Site: ATCCGTACCGG-(8)-CCATGACAGTT-(6)-AACTGTACTTC at -119 (score 13)
  COG697 (NGR_b00110): Permease of the drug/metabolite transporter (DMT) superfamily, COG697(RhaT)

Regulon: SMb20039 regulon
Regulator family: GntR/MocR
Regulator locus tag: NGR_b00120
Regulog: SMb20039 - Rhizobiales
